# SUZ12
Type: protein
Organism: Homo sapiens
Identifier: Q15022
Protein name: Polycomb protein SUZ12

Curated causal relations that act on it:
1. CSNK2A2 (Casein kinase II subunit alpha') up-regulates the activity of SUZ12 by phosphorylation at Ser583 (PQEMEVDsEDEKDPE).
  Evidence (PMID 36351927; Homo sapiens, HEK-293T cell): CK2 is the kinase for the phosphorylation of S583 of SUZ12.
2. PLK1 (Serine/threonine-protein kinase PLK1) destabilizes SUZ12 by phosphorylation at Ser539 (RPKRTKAsMSEFLES), Ser541 (KRTKASMsEFLESED), Ser546 (SMSEFLEsEDGEVEQ).
  Evidence (PMID 25855382): PLK1 and HOTAIR Accelerate Proteasomal Degradation of SUZ12 and ZNF198 during Hepatitis B Virus-Induced Liver Carcinogenesis In SUZ12, residues 539, 541 and 546 phosphorylated by Plk1 in vitro
3. PLK1 (Serine/threonine-protein kinase PLK1) down-regulates the activity of SUZ12 by phosphorylation.
  Evidence (PMID 25855382; Homo sapiens): In this study we linked these regulatory events mechanistically, by showing that Plk1 induces proteasomal degradation of SUZ12 and ZNF198 by site specific phosphorylation. Plk1 phosphorylates SUZ12 and ZNF198 in vitro.